Organism: Paracoccus denitrificans (strain Pd 1222)

Member: Cobyric acid synthase, gene cobQ (Pden_3713), UniProt A1B8D6
  Function: Catalyzes amidations at positions B, D, E, and G on adenosylcobyrinic A,C-diamide. NH(2) groups are provided by glutamine, and one molecule of ATP is hydrogenolyzed for each amidation.
  Evidence for the pathway: by sequence model

Pathway: adenosylcobalamin biosynthesis (cofactor biosynthesis) in Paracoccus denitrificans (strain Pd 1222).
